Candidate Homo sapiens genes, from OCR of the figure and alias matching: PDP1, DLAT, DLD, PDHA1, PDHA2, PDHB, PDHX, NAGS, APRT, MFAP1, IDH2, DECR1, IDH1

Caption: Metabolic pathway of the citric acid cycle, urea cycle, and amino acid metabolismAmino acid metabolism is biochemical processes by which the various amino acids are produced from other substances. Pyruvic acid (pyruvate) is prepared from glucose through glycolysis. Pyruvate is metabolized to oxaloacetate by pyruvate carboxylase. Acetyl-CoA is also from the breakdown of sugars by glycolysis that yield pyruvate that in turn is decarboxylated by the enzyme pyruvate dehydrogenase (PDH). The citric acid cycle (also known as the tricarboxylic acid (TCA) cycle or the Krebs cycle) begins with the transfer of a two-carbon acetyl group from acetyl CoA to the four-carbon acceptor substance oxaloacetate to form six-carbon substance (citrate). In the citric acid cycle, α-ketoglutarate is synthesized from isocitric acid (isocitrate) by isocitrate dehydrogenase (IDH2/3), and is metabolized to succinyl-CoA by 2-oxoglutarate-dependent dioxygenase (2-OGDO). N-acetylglutamic acid is synthesized from glutamic acid and acetyl-CoA by N-acetylglutamate synthase (NAGS). Arginine is synthesized from citrulline in the urea cycle, and plays a role in the production of nitric oxide (NO). β-alanine is synthesized from aspartate by aspartate 1-decarboxylase, and is also the rate-limiting precursor of carnosine. Substances in the dark box are significantly altered in the serum from bipolar disorder (BD) patients.
Paper: Blood metabolomics analysis identifies abnormalities in the citric acid cycle, urea cycle, and amino acid metabolism in bipolar disorder. Noriko Yoshimi, et al. BBA Clin. 2016 Jun;5:151-158. PMC4832124, F1
Pathway figure: Metabolic pathway of the citric acid cycle, urea cycle, and amino acid metabolismAmino acid metabolism is biochemical processes by which the various amino acids are produced from other substances
